Pathway figure: Illustration of the expression levels of enzymes within the glycolytic pathway and major connections in the C
Paper: Transcriptome analysis reveals unique metabolic features in the Cryptosporidium parvum Oocysts associated with environmental survival and stresses. Haili Zhang, et al. BMC Genomics. 2012;13:647-647. PMC3542205, F5
Text mining of the figure suggests these Homo sapiens genes: GAPDH, PGK1, PGK2, PGM1, PGM2, PGM3, PDC

Caption: Illustration of the expression levels of enzymes within the glycolytic pathway and major connections in the C. parvum oocysts as determined by microarray analysis. The expression levels are grouped into 5 major groups by color and size. Abbreviations: ACC, acetyl-CoA carboxylase; AceACL, acetic acid-CoA ligase (aka acetyl-CoA synthetase); ACL, fatty acid-CoA ligase (aka acyl-CoA synthetase); ADH, alcohol dehydrogenase; ADH-E, type E alcohol dehydrogenase (bifunctional); FAS1, type I fatty acid synthase; GAPDH, glyceraldehyde phosphate dehydrogenase; GBE, glycogen branching enzyme; GDBE, glycogen debranching enzyme; GDH, glycerol phosphate dyhydrogenase; HK, hexokinase; LCE, long chain fatty acyl elongase; LDH, lactate dehydrogenase; MDH, malate dehydrogenase; ME, malic-enzyme; PDC, pyruvate decarboxylase; PEPCL, phosphoenolpyruvate carboxylase; PFK, phosphofructokinase; PGI, phosphoglucose isomerase; PGK, phosphoglycerate kinase; PGM, phosphoglycerate mutase; PGluM, phosphoglucose mutase; PK, pyruvate kinase; PKS1, type I polyketide synthase; PNO, pyruvate:NADP+ oxidoreductase; T6PS-TP, trehalose 6-phosphate synthase; TIM, triosephosphate isomerase; UGGP, UDP-galactose/glucose pyrophosphorylase.
